Lissencephaly gene (LIS1) in neuronal migration and development
Signed pathway graph from NCI-PID. Organism: Homo sapiens.

- Ca2+ activates or gives rise to (+) RAC1; RHOA; CDC42
- CSNK2A1 activates or gives rise to (+) MAP1B; PAFAH1B1
- RELN/LRP8 is a complex of LRP8, VLDLR, RELN
- RELN/LRP8 activates or gives rise to (+) ABL1
- ABL1 activates or gives rise to (+) CDK5
- p35/CDK5 is a complex of CDK5R1, CDK5
- p35/CDK5 activates or gives rise to (+) NDEL1
- P39/CDK5 is a complex of CDK5R2, CDK5
- P39/CDK5 activates or gives rise to (+) NDEL1
- DCX promotes (+) negative regulation of microtubule depolymerization (process)
- NDEL1/Katanin 60 is a complex of NDEL1, KATNA1
- NDEL1/Katanin 60/Dynein heavy chain is a complex of DYNC1H1, NDEL1/Katanin 60
- NDEL1/Katanin 60/Dynein heavy chain promotes (+) microtubule-based movement (process)
- RELN/VLDLR is a complex of LRPAP1/LRP8, LRP8, VLDLR, RELN
- PP1 inhibits (-) MAP1B
- PPP2R5D inhibits (-) MAP1B
- NDEL1/14-3-3 E is a complex of NDEL1, YWHAE
- PAFAH1B1 is released or formed from LIS1/CLIP170
- RELN/VLDLR/DAB1/LIS1 is a complex of RELN/VLDLR/DAB1, PAFAH1B1
- RELN/VLDLR/DAB1/LIS1/PAFAH1B2/PAFAH1B3 is a complex of PAFAH1B3, PAFAH1B2, RELN/VLDLR/DAB1/LIS1
- MAP1B/LIS1/Dynein heavy chain is a complex of DYNC1H1, PAFAH1B1, MAP1B
- LIS1/IQGAP1 is a complex of Ca2+, IQGAP1/CaM, PAFAH1B1
- LIS1/IQGAP1 activates or gives rise to (+) RAC1; RHOA; CDC42
- CDC42 promotes (+) actin polymerization or depolymerization (process)
- RAC1 promotes (+) actin polymerization or depolymerization (process)
- CaM/Ca2+ is a complex of Ca2+, IQGAP1/CaM, PAFAH1B1
- LIS1/Poliovirus Protein 3A is a complex of nonstructural protein 3A precursor 1455-1541, PAFAH1B1
- LIS1/NDEL1/Katanin 60/Dynein Light chain/Dynein heavy chain is a complex of NDEL1/Katanin 60/Dynein heavy chain, PAFAH1B1, DYNLT1
- LIS1/NDEL1/Katanin 60/Dynein Light chain/Dynein heavy chain promotes (+) negative regulation of microtubule depolymerization (process)
- PAFAH/LIS1 is a complex of PLA2G7, PAFAH1B1
- LIS1/NudC/Dynein intermediate chain/microtubule organizing center is a complex of microtubule organizing center, Dynein intermediate chain, NUDC, PAFAH1B1
- CLIP1 is released or formed from LIS1/CLIP170
- LIS1/CLIP170 is a complex of CLIP1, PAFAH1B1, LIS1/CLIP170/Dynein Complex/Dynactin Complex
- Dynactin Complex is released or formed from LIS1/CLIP170/Dynein Complex/Dynactin Complex
- LIS1/CLIP170/Dynein Complex/Dynactin Complex is a complex of Dynactin Complex, Dynein Complex, LIS1/CLIP170
- LIS1/CLIP170/Dynein Complex/Dynactin Complex promotes (+) anaphase (process)
- Dynein Complex is released or formed from LIS1/CLIP170/Dynein Complex/Dynactin Complex

Genes (28): ABL1, CDC42, CDK5, CDK5R1, CDK5R2, CLIP1, CSNK2A1, DAB1, DCX, DYNC1H1, DYNLT1, IQGAP1, KATNA1, LRP8, LRPAP1, MAP1B, NDEL1, NUDC, PAFAH1B1, PAFAH1B2, PAFAH1B3, PLA2G7, PPP2R5D, RAC1, RELN, RHOA, VLDLR, YWHAE